Organism: Homo sapiens

Regulation collected from pathway and interaction resources:
CDK2 (Cyclin-dependent kinase 2) acts on [this gene product] [BioGRID, HINT, HPRD, Lit-BM-17, PhosphoPoint, SPIKE, Wang; PMID 10559988, 12191604, 19423708, 10652300, 11264176, 12190313, 12970441, 7799941, 8463339, 9041194, 16777603, 12800980, 14681231, 14701826, 15583032, 15601848, 16009130, 16159883, 25241761, 8397206, 8565853, 9636170, 16189514]
CCNH (Cyclin-H) inhibits [this gene product] [ACSN, Wang; PMID 11900249, 11959850, 12648680, 15703371, 16697054, 17386261, 17884153, 19667075, 19809470, 19847258, 7533895]
CDC25A (M-phase inducer phosphatase 1) activates [this gene product] [ACSN, BioGRID, HPRD, SPIKE, Wang; PMID 1075565, 15279786, 17303408, 17568790, 17660363, 18073536, 18590585, 18786381, 7575488, 10926775, 16189514]
CDK7 (Cyclin-dependent kinase 7) inhibits [this gene product] [ACSN, Wang; PMID 11900249, 11959850, 12648680, 15703371, 16697054, 17386261, 17884153, 19667075, 19809470, 19847258, 7533895]
CDKN1A (Cyclin-dependent kinase inhibitor 1) inhibits [this gene product] [HINT, HPRD, IntAct, Lit-BM-17, SPIKE, Wang; PMID 10022926, 16982699, 29997244, 7478582, 8756624, 15232106, 25241761, 32814053, 12383116, 16009130, 16189514]
CDKN1B (Cyclin-dependent kinase inhibitor 1B) inhibits [this gene product] [HINT, HPRD, IntAct, Lit-BM-17, SPIKE, Wang; PMID 10022926, 16774918, 29997244, 33961781, 7478582, 18692475, 32814053, 15583032, 16189514]
CDC20 (Cell division cycle protein 20 homolog) acts on [this gene product] [ACSN, ELM, HINT, Lit-BM-17; PMID 15577895, 15840442, 25669885, 10679238, 25859049, 19477924]
CDK1 (Cyclin-dependent kinase 1) acts on [this gene product] [BioGRID, HINT, HPRD, PhosphoPoint, SPIKE, Wang; PMID 1628647, 7799941, 8463339, 8565853, 16189514]
PLK1 (Serine/threonine-protein kinase PLK1) acts on [this gene product] [ACSN; PMID 18931676, 19270156, 19622404, 19686080]
E2F1 (Transcription factor E2F1) activates [this gene product] [HINT, HPRD, SPIKE, Wang; PMID 10022926, 16774918, 11739724]
ELAVL1 (ELAV-like protein 1) activates [this gene product] [SPIKE; PMID 12963828, 18519672]
Signalling regulators without a cited paper, each inhibits [this gene product]: ATR, CDKN1C [Wang]
Signalling regulators without a cited paper, each activates [this gene product]: MYB, NMI, PML, RARA, STAT5A, STAT5B, TFDP1, ZBTB16 [Wang]
MYBL2 (Myb-related protein B) induces transcription of [this gene product] [ExTRI, GEREDB, TRRUST, DoRothEA confidence D; PMID 11264176, 15922873]
SP1 (Transcription factor Sp1) induces transcription of [this gene product] [DoRothEA-A, ExTRI, HTRI, HTRIdb, RegNetwork, TRED, DoRothEA confidence A; PMID 10196209, 15922873]
TP53 (Cellular tumor antigen p53) induces transcription of [this gene product] [ExTRI, GEREDB, RegNetwork, TFactS, TRED, TRRUST, DoRothEA confidence A; PMID 15456866, 17530187]
ATF1 (Cyclic AMP-dependent transcription factor ATF-1) represses transcription of [this gene product] [RegNetwork, TRED, TRRUST, DoRothEA confidence A; PMID 12044952]
CREM (cAMP-responsive element modulator) induces transcription of [this gene product] [TRRUST, DoRothEA confidence D; PMID 7760825]
KDM4B (Lysine-specific demethylase 4B) regulates transcription of [this gene product] [TRRUST; PMID 20682797]
LEF1 (Lymphoid enhancer-binding factor 1) induces transcription of [this gene product] [NTNU.Curated; PMID 17885813]
MYB (Transcriptional activator Myb) induces transcription of [this gene product] [DoRothEA-A, ExTRI, HTRI, HTRIdb, RegNetwork, TRED, TRRUST, DoRothEA confidence A; PMID 10590070]
RARA (Retinoic acid receptor alpha) represses transcription of [this gene product] [DoRothEA-A, KEGG, SIGNOR, TRRUST, DoRothEA confidence A; PMID 11090075]
SP3 (Transcription factor Sp3) induces transcription of [this gene product] [HTRI, HTRIdb, DoRothEA confidence D; PMID 10196209]
Transcription factors without a cited paper, each regulates transcription of [this gene product]: E2F1 [HOCOMOCO, KEGG, DoRothEA confidence C]
hsa-miR-185 targets the mRNA of [this gene product] [ncRDeathDB; PMID 20603620]
hsa-miR-185-3p targets the mRNA of [this gene product] [ncRDeathDB; PMID 20603620]
hsa-miR-372-3p targets the mRNA of [this gene product] [miRTarBase; PMID 21646351]
Binding partners, no direction known: BRCA1 [HPRD, SPIKE; PMID 10373534, 9244350, 16713569]; GPS2 [HPRD, Lit-BM-17, SPIKE; PMID 15159402, 16189514]; H1-1 [BioGRID, HINT; PMID 9860976, 8397206, 8565853]; INCA1 [HPRD, Lit-BM-17; PMID 15159402]; MYBL2 [HINT, HPRD, SPIKE; PMID 10593981, 11264176, 16189514]; PROCA1 [HPRD, Lit-BM-17; PMID 15159402]; PTK2 [Lit-BM-17, SPIKE; PMID 17353931, 25241761, 17145710]; RACK1 [HPRD, Lit-BM-17, SPIKE; PMID 15159402, 16189514]; RBM4 [HPRD, SPIKE; PMID 15159402, 16189514]; XRCC6 [HPRD, SPIKE; PMID 15159402, 16189514]

Intercellular roles and location: intracellular
SIGNOR pathways: Acute Myeloid Leukemia

Target: CCNA1
Identifier: P78396
Protein name: Cyclin-A1